Automatic matches of the figure's words to Homo sapiens gene names (unchecked): PAN2, PAN3, ELF4, DROSHA, DGCR8
Automatic matches of the figure's words to Mus musculus gene names (unchecked): Pan2, Pan3, Elf4, Drosha, Dgcr8

Caption: miRNA biogenesis: the canonical pathway begins with the transcription of miRNA genes to form the pri-miRNA. Pri-miRNA is further processed by the Drosha–DiGeorge Syndrome Critical Region 8 (Drosha–DGCR8) complex to produce precursor miRNA (pre-miRNA). Non-canonical pathway, mirtrons bypass the Drosha cleavage and instead, is cleaved by the intron-lariat-debranching enzymes. Both the pre-miRNAs are then transported to the cytoplasm by the Exportin5/RanGTP complex and cleaved to produce mature miRNA. The miRNA duplex consists of guide miRNA (black strand) and passenger miRNA (red strand). The guide miRNA binds the Ago protein and RNA-induced silencing complex (RISC)-associated proteins to form the miRNA-induced silencing complex (miRISC) complex while the passenger miRNA (red strand) is degraded. Guide miRNA facilitates the miRISC complex binding to mRNA targets. Perfect or near perfect complementarity of the guide miRNA to mRNA targets results in the direct cleavage by miRISC. Partial complementarity to the target site can result in translational suppression by interfering with the ElF4A/E/G complex. The miRISC complex binds to 3’-UTR elements of mRNA and recruit PAN2/3 and CCR4-NOT to induce mRNA deadenylation and eventually, its degradation. Alternatively, GW182 proteins can interact with miRISC and induce translational repression.
Paper: Potential miRNAs for miRNA-Based Therapeutics in Breast Cancer. Jun Sheng Wong, et al. Noncoding RNA. 2020 Sep;6(3):29. PMC7549352, F1
Pathway figure: miRNA biogenesis: the canonical pathway begins with the transcription of miRNA genes to form the pri-miRNA
